Recent mechanistic insights into the pathophysiology of antiphospholipid antibodies (aPL) and APS
Antiphospholipid syndrome: an update for clinicians and scientists. Andrew P. Vreede, et al. Curr Opin Rheumatol. ;29(5):458-466. PMC5813838, F1

Recent mechanistic insights into the pathophysiology of antiphospholipid antibodies (aPL) and APS. Starting at the bottom of the figure and moving roughly clockwise: In the vessel wall of atherosclerotic plaques, beta-2 glycoprotein I (β2GPI)-specific TH1 cells trigger cell death and release interferons (IFNs). Endothelial cells (ECs) release vesicles (like microparticles) that activate TLR7 in other ECs by delivery of single-stranded RNA. aPL-mediated platelet activation relies on phosphoinositide 3-kinase (PI3K). Type I IFNs reduce the function of restorative circulating endothelial progenitors, which may lead to the accrual of endothelial damage over time. Cofactor-independent aPL activate monocytes via endosomal reactive oxygen species (ROS), resulting in increased expression of tissue factor (TF). In response to aPL, neutrophils release neutrophil extracellular traps (NETs), which help facilitate thrombin activation. Complement activation, especially through the classical pathway, leads to the assembly of the membrane attack complex (MAC) on the endothelial surface, while also facilitating the recruitment and activation of inflammatory cells.
